Equation: pyrroloquinoline quinone + myo-inositol = pyrroloquinoline quinol + scyllo-inosose + H(+)
Left side:
- pyrroloquinoline quinone [pyrroloquinoline quinone(3−)]: CHEBI:58442; formula C14H3N2O8, charge -3; SMILES O=C([O-])c1cc(C(=O)[O-])c2c(n1)C(=O)C(=O)c1cc(C(=O)[O-])[nH]c1-2
- myo-inositol: CHEBI:17268; formula C6H12O6, charge 0; SMILES O[C@H]1[C@H](O)[C@@H](O)[C@H](O)[C@@H](O)[C@H]1O
Right side:
- pyrroloquinoline quinol [pyrroloquinoline quinol(4−)]: CHEBI:77660; formula C14H4N2O8, charge -4; SMILES O=C([O-])c1cc(C(=O)[O-])c2c(n1)c([O-])c(O)c1cc(C(=O)[O-])[nH]c12
- scyllo-inosose [myo-2-inosose]: CHEBI:17811; formula C6H10O6, charge 0; SMILES O=C1[C@@H](O)[C@H](O)[C@@H](O)[C@H](O)[C@H]1O
- H(+) [hydron]: CHEBI:15378; formula H, charge 1; SMILES [H+]
Reaction SMILES (left to right): O=C([O-])C1=CC2=C(N1)C1=C(\N=C(C(=O)[O-])\C=C/1C(=O)[O-])C(=O)C2=O.O[C@H]1[C@H](O)[C@@H](O)[C@H](O)[C@@H](O)[C@H]1O>>O=C([O-])C1=CC2=C(N1)C1=C(N=C(C(=O)[O-])C=C1C(=O)[O-])/C([O-])=C\2O.O=C1[C@@H](O)[C@H](O)[C@@H](O)[C@H](O)[C@H]1O.[H+]
Status: approved, chemically balanced.

Literature: PMID:17259621

Enzyme classification: EC 1.1.5.n1, quinoprotein inositol dehydrogenase
Rhea entry RHEA:27962.
